R-3-hydroxycerotoyl-ACPs (cpd28027) in ModelSEED biochemistry

formula C40H76N3O10PR2S, charge 0; SMILES *[NH2+][C@@H](COP(=O)([O-])OCC(C)(C)[C@@H](O)C(=O)NCCC(=O)NCCSC(=O)C[C@H](O)CCCCCCCCCCCCCCCCCCCCCCC)C(*)=O

Synonyms: a (3R)-3-hydroxycerotoyl-[acp]; a (3R)-3-hydroxyhexacosanoyl-[acp]; a (R)-3-hydroxycerotoyl-[acp]

MetaCyc R-3-hydroxycerotoyl-ACPs

Formed in:
- NADPH + H+ + 3-oxo-cerotoyl-ACPs <=> NADP + R-3-hydroxycerotoyl-ACPs (rxn20831, EC 2.3.1.-)
Consumed in:
- R-3-hydroxycerotoyl-ACPs <=> H2O + Trans-D2-hexacos-2-enoyl-ACPs (rxn20832, EC 2.3.1.-)